CLDN18
Organism: Homo sapiens
Protein name: Claudin-18

Receptors in cell-cell communication lists:
- CLDN19 (Claudin-19): listed by CellCall (via LIANA)